Causal activity model. Organism: Saccharomyces cerevisiae S288C.

1. activity of PEX35 [no data found: GO_REF:0000015]
   occurs in: peroxisomal membrane [PMID 28049721]
   part of: regulation of peroxisome organization [PMID 28049721]

Gene products: PEX35

Model: Pex35 regulates peroxisome abundance